Trim50 (MGI:MGI:2664992)
GO-CAM causal activity model. Organism: Mus musculus.

Annotated activities:
- Trim50 acts causally upstream of or within regulation of establishment of protein localization [direct assay: PMID 22792322]
- Trim50 has protein binding; input Sqstm1 [physical interaction: PMID 22792322]
- Trim50 has protein binding; input Hdac6 [physical interaction: PMID 22792322]
Other statements:
- Trim50 (located in aggresome (part of fibroblast)) [direct assay: PMID 22792322]